serine--tRNA ligase
Rhea reaction RHEA:42580 (part 1 of 3)

Enzyme classification: EC 6.1.1.11, serine--tRNA ligase
Equation: tRNA(Sec) + L-serine + ATP = L-seryl-tRNA(Sec) + AMP + diphosphate + H(+)
Left side:
- tRNA(Sec): GENERIC:10128; reactive part AMP 3'-end residue (CHEBI:78442)
- L-serine [L-serine zwitterion]: CHEBI:33384; formula C3H7NO3, charge 0; SMILES [NH3+][C@@H](CO)C(=O)[O-]
- ATP [ATP(4−)]: CHEBI:30616; formula C10H12N5O13P3, charge -4; SMILES Nc1ncnc2c1ncn2[C@@H]1O[C@H](COP(=O)([O-])OP(=O)([O-])OP(=O)([O-])[O-])[C@@H](O)[C@H]1O
Right side:
- L-seryl-tRNA(Sec): GENERIC:9742; reactive part 3'-(L-seryl)adenylyl group (CHEBI:78533)
- AMP [adenosine 5'-monophosphate(2−)]: CHEBI:456215; formula C10H12N5O7P, charge -2; SMILES Nc1ncnc2c1ncn2[C@@H]1O[C@H](COP(=O)([O-])[O-])[C@@H](O)[C@H]1O
- diphosphate [diphosphate(3−)]: CHEBI:33019; formula HO7P2, charge -3; SMILES O=P([O-])([O-])OP(=O)([O-])O
- H(+) [hydron]: CHEBI:15378; formula H, charge 1; SMILES [H+]
Reaction SMILES (left to right): *P(=O)([O-])OC[C@H]1O[C@@H](N2C=NC3=C(N)N=CN=C32)[C@H](O)[C@@H]1O.[NH3+][C@@H](CO)C(=O)[O-].NC1=NC=NC2=C1N=CN2[C@@H]1O[C@H](COP(=O)([O-])OP(=O)([O-])OP(=O)([O-])[O-])[C@@H](O)[C@H]1O>>*P(=O)([O-])OC[C@H]1O[C@@H](N2C=NC3=C2N=CN=C3N)[C@H](O)[C@@H]1OC(=O)[C@@H](N)CO.NC1=NC=NC2=C1N=CN2[C@@H]1O[C@H](COP(=O)([O-])[O-])[C@@H](O)[C@H]1O.O=P([O-])([O-])OP(=O)([O-])O.[H+]
Status: approved, chemically balanced.
Gene Ontology function: GO:0004828 serine-tRNA ligase activity
Cross-references: EcoCyc RXN0-2161; MetaCyc RXN0-2161; KEGG R08218

Enzymes curated in Swiss-Prot (814 proteins, 806 organisms):
- Bos taurus (Bovine): SARS1, Serine--tRNA ligase, cytoplasmic (Q9GMB8; by similarity); SARS2, Serine--tRNA ligase, mitochondrial (Q9N0F3; experimental; PMID:10764807)
- Danio rerio (Zebrafish) (Brachydanio rerio): sars1, Serine--tRNA ligase, cytoplasmic (Q6DRC0; experimental; PMID:19423848)
- Escherichia coli (strain K12): serS, Serine--tRNA ligase (P0A8L1; experimental; PMID:7537870)
- Homo sapiens (Human): SARS1, Serine--tRNA ligase, cytoplasmic (P49591; experimental; PMID:22353712, PMID:24095058, PMID:26433229, PMID:28236339, PMID:9431993, PMID:34570399); SARS2, Serine--tRNA ligase, mitochondrial (Q9NP81; by similarity)
- Acaryochloris marina (strain MBIC 11017): serS, Serine--tRNA ligase (B0BYR8; by sequence model)
- Acetivibrio thermocellus (strain ATCC 27405 / DSM 1237 / JCM 9322 / NBRC 103400 / NCIMB 10682 / NRRL B-4536 / VPI 7372) (Clostridium thermocellum): serS, Serine--tRNA ligase (A3DI04; by sequence model)
- Acholeplasma laidlawii (strain PG-8A): serS, Serine--tRNA ligase (A9NE72; by sequence model)
- Acidiphilium cryptum (strain JF-5): serS, Serine--tRNA ligase (A5FX43; by sequence model)
- Acidithiobacillus ferrooxidans (strain ATCC 23270 / DSM 14882 / CIP 104768 / NCIMB 8455) (Ferrobacillus ferrooxidans (strain ATCC 23270)): serS, Serine--tRNA ligase (B7J4C9; by sequence model)
- Acidithiobacillus ferrooxidans (strain ATCC 53993 / BNL-5-31) (Leptospirillum ferrooxidans (ATCC 53993)): serS, Serine--tRNA ligase (B5EMC5; by sequence model)
- Acidobacterium capsulatum (strain ATCC 51196 / DSM 11244 / BCRC 80197 / JCM 7670 / NBRC 15755 / NCIMB 13165 / 161): serS, Serine--tRNA ligase (C1F4G5; by sequence model)
- Acidothermus cellulolyticus (strain ATCC 43068 / DSM 8971 / 11B): serS, Serine--tRNA ligase (A0LWR6; by sequence model)
- Acidovorax ebreus (strain TPSY) (Diaphorobacter sp. (strain TPSY)): serS, Serine--tRNA ligase (B9MEG7; by sequence model)
- Acidovorax sp. (strain JS42): serS, Serine--tRNA ligase (A1WBD4; by sequence model)
- Acinetobacter baumannii (strain AB0057): serS, Serine--tRNA ligase (B7I6V5; by sequence model)
- Acinetobacter baumannii (strain AB307-0294): serS, Serine--tRNA ligase (B7GXI2; by sequence model)
- Acinetobacter baumannii (strain ACICU): serS, Serine--tRNA ligase (B2HXU5; by sequence model)
- Acinetobacter baylyi (strain ATCC 33305 / BD413 / ADP1): serS, Serine--tRNA ligase (Q6F8G5; by sequence model)
- Actinobacillus pleuropneumoniae serotype 3 (strain JL03): serS, Serine--tRNA ligase (B0BPF3; by sequence model)
- Actinobacillus pleuropneumoniae serotype 5b (strain L20): serS, Serine--tRNA ligase (A3N0M8; by sequence model)
- Actinobacillus pleuropneumoniae serotype 7 (strain AP76): serS, Serine--tRNA ligase (B3H1K7; by sequence model)
- Actinobacillus succinogenes (strain ATCC 55618 / DSM 22257 / CCUG 43843 / 130Z): serS, Serine--tRNA ligase (A6VNC3; by sequence model)
- Aeromonas hydrophila subsp. hydrophila (strain ATCC 7966 / DSM 30187 / BCRC 13018 / CCUG 14551 / JCM 1027 / KCTC 2358 / NCIMB 9240 / NCTC 8049): serS, Serine--tRNA ligase (A0KJE8; by sequence model)
- Aeromonas salmonicida (strain A449): serS, Serine--tRNA ligase (A4SNK6; by sequence model)
- Aeropyrum pernix (strain ATCC 700893 / DSM 11879 / JCM 9820 / NBRC 100138 / K1): serS, Serine--tRNA ligase (Q9YAG3; by sequence model)
- Afipia carboxidovorans (strain ATCC 49405 / DSM 1227 / KCTC 32145 / OM5) (Oligotropha carboxidovorans): serS, Serine--tRNA ligase (B6JFP3; by sequence model)
- Agrobacterium fabrum (strain C58 / ATCC 33970) (Agrobacterium tumefaciens (strain C58)): serS, Serine--tRNA ligase (Q8UEQ2; by sequence model)
- Akkermansia muciniphila (strain ATCC BAA-835 / DSM 22959 / JCM 33894 / BCRC 81048 / CCUG 64013 / CIP 107961 / Muc): serS, Serine--tRNA ligase (B2UPP6; by sequence model)
- Albidiferax ferrireducens (strain ATCC BAA-621 / DSM 15236 / T118) (Rhodoferax ferrireducens): serS, Serine--tRNA ligase (Q21TF1; by sequence model)
- Alcanivorax borkumensis (strain ATCC 700651 / DSM 11573 / NCIMB 13689 / SK2): serS, Serine--tRNA ligase (Q0VQ06; by sequence model)
- Aliarcobacter butzleri (strain RM4018) (Arcobacter butzleri): serS, Serine--tRNA ligase (A8ERP6; by sequence model)
- Aliivibrio fischeri (strain ATCC 700601 / ES114) (Vibrio fischeri): serS, Serine--tRNA ligase (Q5E6E3; by sequence model)
- Aliivibrio fischeri (strain MJ11) (Vibrio fischeri): serS, Serine--tRNA ligase (B5FCK7; by sequence model)
- Aliivibrio salmonicida (strain LFI1238) (Vibrio salmonicida (strain LFI1238)): serS, Serine--tRNA ligase (B6ENN5; by sequence model)
- Alkalilimnicola ehrlichii (strain ATCC BAA-1101 / DSM 17681 / MLHE-1): serS, Serine--tRNA ligase (Q0A7Z2; by sequence model)
- Alkaliphilus metalliredigens (strain QYMF): serS, Serine--tRNA ligase (A6TJ99; by sequence model)
- Alkaliphilus oremlandii (strain OhILAs) (Clostridium oremlandii (strain OhILAs)): serS, Serine--tRNA ligase (A8MEB3; by sequence model)
- Alteromonas mediterranea (strain DSM 17117 / CIP 110805 / LMG 28347 / Deep ecotype): serS, Serine--tRNA ligase (B4RZU0; by sequence model)
- Anaeromyxobacter dehalogenans (strain 2CP-C): serS, Serine--tRNA ligase (Q2IGB1; by sequence model)
- Anaeromyxobacter dehalogenans (strain ATCC BAA-258 / DSM 21875 / 2CP-1): serS, Serine--tRNA ligase (B8J8M9; by sequence model)
- Anaeromyxobacter sp. (strain K): serS, Serine--tRNA ligase (B4UFJ8; by sequence model)
- Anaplasma marginale (strain St. Maries): serS, Serine--tRNA ligase (Q5PAH7; by sequence model)
- Anaplasma phagocytophilum (strain HZ): serS, Serine--tRNA ligase (Q2GKS1; by sequence model)
- Aquifex aeolicus (strain VF5): serS, Serine--tRNA ligase (O66647; by sequence model)
- Arabidopsis thaliana (Mouse-ear cress): OVA7, Serine--tRNA ligase, chloroplastic/mitochondrial (Q8RWT8)
- Archaeoglobus fulgidus (strain ATCC 49558 / DSM 4304 / JCM 9628 / NBRC 100126 / VC-16): serS, Serine--tRNA ligase (O28244; by sequence model)
- Aromatoleum aromaticum (strain DSM 19018 / LMG 30748 / EbN1) (Azoarcus sp. (strain EbN1)): serS, Serine--tRNA ligase (Q5NXU8; by sequence model)
- Arthrobacter sp. (strain FB24): serS, Serine--tRNA ligase (A0JR71; by sequence model)
- Aster yellows witches'-broom phytoplasma (strain AYWB): serS, Serine--tRNA ligase (Q2NIJ4; by sequence model)
- Azoarcus olearius: serS, Serine--tRNA ligase (A1K581; by sequence model)
- Azorhizobium caulinodans (strain ATCC 43989 / DSM 5975 / JCM 20966 / LMG 6465 / NBRC 14845 / NCIMB 13405 / ORS 571): serS, Serine--tRNA ligase (A8I4J4; by sequence model)
- Azotobacter vinelandii (strain DJ / ATCC BAA-1303): serS, Serine--tRNA ligase (C1DKY8; by sequence model)
- Bacillus anthracis: serS, Serine--tRNA ligase (Q81W25; by sequence model)
- Bacillus anthracis (strain A0248): serS, Serine--tRNA ligase (C3P9G2; by sequence model)
- Bacillus anthracis (strain CDC 684 / NRRL 3495): serS, Serine--tRNA ligase (C3LIY9; by sequence model)
- Bacillus cereus (strain 03BB102): serS, Serine--tRNA ligase (C1ES19; by sequence model)
- Bacillus cereus (strain AH187): serS, Serine--tRNA ligase (B7HPS8; by sequence model)
- Bacillus cereus (strain AH820): serS, Serine--tRNA ligase (B7JJC8; by sequence model)
- Bacillus cereus (strain ATCC 10987 / NRS 248): serS, Serine--tRNA ligase (Q73FJ3; by sequence model)
- Bacillus cereus (strain ATCC 14579 / DSM 31 / CCUG 7414 / JCM 2152 / NBRC 15305 / NCIMB 9373 / NCTC 2599 / NRRL B-3711): serS, Serine--tRNA ligase (Q81JC4; by sequence model)
- Bacillus cereus (strain B4264): serS, Serine--tRNA ligase (B7HII5; by sequence model)
- Bacillus cereus (strain G9842): serS, Serine--tRNA ligase (B7IS31; by sequence model)
- Bacillus cereus (strain Q1): serS, Serine--tRNA ligase (B9IYI0; by sequence model)
- Bacillus cereus (strain ZK / E33L): serS, Serine--tRNA ligase (Q63HF6; by sequence model)
- Bacillus cytotoxicus (strain DSM 22905 / CIP 110041 / 391-98 / NVH 391-98): serS, Serine--tRNA ligase (A7GJT0; by sequence model)
- Bacillus licheniformis (strain ATCC 14580 / DSM 13 / JCM 2505 / CCUG 7422 / NBRC 12200 / NCIMB 9375 / NCTC 10341 / NRRL NRS-1264 / Gibson 46): serS, Serine--tRNA ligase (Q65PL0; by sequence model)
- Bacillus pumilus (strain SAFR-032): serS, Serine--tRNA ligase (A8FAD7; by sequence model)
- Bacillus subtilis (strain 168): serS, Serine--tRNA ligase (P37464; by sequence model)
- Bacillus thuringiensis (strain Al Hakam): serS, Serine--tRNA ligase (A0R891; by sequence model)
- Bacillus thuringiensis subsp. konkukian (strain 97-27): serS, Serine--tRNA ligase (Q6HPZ8; by sequence model)
- Bacillus velezensis (strain DSM 23117 / BGSC 10A6 / LMG 26770 / FZB42) (Bacillus amyloliquefaciens subsp. plantarum): serS, Serine--tRNA ligase (A7Z0D5; by sequence model)
- Bartonella bacilliformis (strain ATCC 35685 / KC583 / Herrer 020/F12,63): serS, Serine--tRNA ligase (A1US81; by sequence model)
- Bartonella henselae (strain ATCC 49882 / DSM 28221 / CCUG 30454 / Houston 1) (Rochalimaea henselae): serS, Serine--tRNA ligase (Q6G419; by sequence model)
- Bartonella quintana (strain Toulouse) (Rochalimaea quintana): serS, Serine--tRNA ligase (Q6G036; by sequence model)
- Bartonella tribocorum (strain DSM 28219 / CCUG 45778 / CIP 105476 / IBS 506): serS, Serine--tRNA ligase (A9IS21; by sequence model)
- Baumannia cicadellinicola subsp. Homalodisca coagulata: serS, Serine--tRNA ligase (Q1LTE8; by sequence model)
- Bdellovibrio bacteriovorus (strain ATCC 15356 / DSM 50701 / NCIMB 9529 / HD100): serS, Serine--tRNA ligase (Q6MRK1; by sequence model)
- Beijerinckia indica subsp. indica (strain ATCC 9039 / DSM 1715 / NCIMB 8712): serS, Serine--tRNA ligase (B2IJG1; by sequence model)
- Beutenbergia cavernae (strain ATCC BAA-8 / DSM 12333 / CCUG 43141 / JCM 11478 / NBRC 16432 / NCIMB 13614 / HKI 0122): serS, Serine--tRNA ligase (C5BWI5; by sequence model)
- Bifidobacterium adolescentis (strain ATCC 15703 / DSM 20083 / NCTC 11814 / E194a): serS, Serine--tRNA ligase (A1A0B7; by sequence model)
- Bifidobacterium animalis subsp. lactis (strain AD011): serS, Serine--tRNA ligase (B8DW52; by sequence model)
- Bifidobacterium longum (strain DJO10A): serS, Serine--tRNA ligase (B3DQG7; by sequence model)
- Bifidobacterium longum (strain NCC 2705): serS, Serine--tRNA ligase (Q8G3W7; by sequence model)
- Bifidobacterium longum subsp. infantis (strain ATCC 15697 / DSM 20088 / JCM 1222 / NCTC 11817 / S12): serS, Serine--tRNA ligase (B7GN83; by sequence model)
- Blochmanniella floridana: serS, Serine--tRNA ligase (Q7VR39; by sequence model)
- Blochmanniella pennsylvanica (strain BPEN): serS, Serine--tRNA ligase (Q492S4; by sequence model)
- Bordetella avium (strain 197N): serS, Serine--tRNA ligase (Q2KWF5; by sequence model)
- Bordetella bronchiseptica (strain ATCC BAA-588 / NCTC 13252 / RB50) (Alcaligenes bronchisepticus): serS, Serine--tRNA ligase (Q7WCM7; by sequence model)
- Bordetella parapertussis (strain 12822 / ATCC BAA-587 / NCTC 13253): serS, Serine--tRNA ligase (Q7W545; by sequence model)
- Bordetella pertussis (strain Tohama I / ATCC BAA-589 / NCTC 13251): serS, Serine--tRNA ligase (Q7VW08; by sequence model)
- Bordetella petrii (strain ATCC BAA-461 / DSM 12804 / CCUG 43448 / CIP 107267 / Se-1111R): serS, Serine--tRNA ligase (A9IGG4; by sequence model)
- Borrelia duttonii (strain Ly): serS, Serine--tRNA ligase (B5RL50; by sequence model)
- Borrelia garinii subsp. bavariensis (strain ATCC BAA-2496 / DSM 23469 / PBi) (Borreliella bavariensis): serS, Serine--tRNA ligase (Q662D8; by sequence model)
- Borrelia recurrentis (strain A1): serS, Serine--tRNA ligase (B5RR43; by sequence model)
- Borreliella afzelii (strain PKo) (Borrelia afzelii): serS, Serine--tRNA ligase (Q0SNT6; by sequence model)
- Borreliella burgdorferi (strain ATCC 35210 / DSM 4680 / CIP 102532 / B31) (Borrelia burgdorferi): serS, Serine--tRNA ligase (O51244; by sequence model)
- Borreliella burgdorferi (strain ZS7) (Borrelia burgdorferi): serS, Serine--tRNA ligase (B7J1F4; by sequence model)
- Brachyspira hyodysenteriae (strain ATCC 49526 / WA1): serS, Serine--tRNA ligase (C0R1U9; by sequence model)
- Bradyrhizobium diazoefficiens (strain JCM 10833 / BCRC 13528 / IAM 13628 / NBRC 14792 / USDA 110): serS, Serine--tRNA ligase (Q89L00; by sequence model)
- Bradyrhizobium sp. (strain BTAi1 / ATCC BAA-1182): serS, Serine--tRNA ligase (A5EJV9; by sequence model)
- Bradyrhizobium sp. (strain ORS 278): serS, Serine--tRNA ligase (A4YV70; by sequence model)
- Brevibacillus brevis (strain 47 / JCM 6285 / NBRC 100599): serS, Serine--tRNA ligase (C0ZH54; by sequence model)
- Brucella abortus (strain 2308): serS, Serine--tRNA ligase (Q2YNM6; by sequence model)
- Brucella abortus (strain S19): serS, Serine--tRNA ligase (B2S5B8; by sequence model)
- Brucella abortus biovar 1 (strain 9-941): serS, Serine--tRNA ligase (Q57DM2; by sequence model)
- Brucella canis (strain ATCC 23365 / NCTC 10854 / RM-666): serS, Serine--tRNA ligase (A9MAQ8; by sequence model)
- Brucella melitensis biotype 1 (strain ATCC 23456 / CCUG 17765 / NCTC 10094 / 16M): serS, Serine--tRNA ligase (Q8YGS6; by sequence model)
- Brucella melitensis biotype 2 (strain ATCC 23457): serS, Serine--tRNA ligase (C0RIL8; by sequence model)
- Brucella suis (strain ATCC 23445 / NCTC 10510): serS, Serine--tRNA ligase (B0CLL0; by sequence model)
- Brucella suis biovar 1 (strain 1330): serS, Serine--tRNA ligase (Q8G139; by sequence model)
- Buchnera aphidicola subsp. Acyrthosiphon pisum (strain 5A): serS, Serine--tRNA ligase (B8D9A3; by sequence model)
- Buchnera aphidicola subsp. Acyrthosiphon pisum (strain APS) (Acyrthosiphon pisum symbiotic bacterium): serS, Serine--tRNA ligase (P57398; by sequence model)
- Buchnera aphidicola subsp. Acyrthosiphon pisum (strain Tuc7): serS, Serine--tRNA ligase (B8D7K5; by sequence model)
- Buchnera aphidicola subsp. Baizongia pistaciae (strain Bp): serS, Serine--tRNA ligase (P59553; by sequence model)
- Buchnera aphidicola subsp. Schizaphis graminum (strain Sg): serS, Serine--tRNA ligase (P81434; by sequence model)
- Burkholderia ambifaria (strain ATCC BAA-244 / DSM 16087 / CCUG 44356 / LMG 19182 / AMMD) (Burkholderia cepacia (strain AMMD)): serS, Serine--tRNA ligase (Q0BHH5; by sequence model)
- Burkholderia ambifaria (strain MC40-6): serS, Serine--tRNA ligase (B1YUL5; by sequence model)
- Burkholderia cenocepacia (strain ATCC BAA-245 / DSM 16553 / LMG 16656 / NCTC 13227 / J2315 / CF5610) (Burkholderia cepacia (strain J2315)): serS, Serine--tRNA ligase (B4EBR4; by sequence model)
- Burkholderia cenocepacia (strain HI2424): serS, Serine--tRNA ligase (A0K5F5; by sequence model)
- Burkholderia cepacia (Pseudomonas cepacia): serS, Serine--tRNA ligase (Q9AEN2; by sequence model)
- Burkholderia lata (strain ATCC 17760 / DSM 23089 / LMG 22485 / NCIMB 9086 / R18194 / 383): serS, Serine--tRNA ligase (Q39IN7; by sequence model)
- Burkholderia mallei (strain ATCC 23344): serS, Serine--tRNA ligase (Q62HY1; by sequence model)
- Burkholderia mallei (strain NCTC 10229): serS, Serine--tRNA ligase (A2S9G4; by sequence model)
- Burkholderia mallei (strain NCTC 10247): serS, Serine--tRNA ligase (A3MMN2; by sequence model)
- Burkholderia mallei (strain SAVP1): serS, Serine--tRNA ligase (A1V1N6; by sequence model)
- Burkholderia multivorans (strain ATCC 17616 / 249): serS, Serine--tRNA ligase (A9AES3; by sequence model)
- Burkholderia orbicola (strain MC0-3): serS, Serine--tRNA ligase (B1JX98; by sequence model)
- Burkholderia pseudomallei (strain 1106a): serS, Serine--tRNA ligase (A3NY56; by sequence model)
- Burkholderia pseudomallei (strain 1710b): serS, Serine--tRNA ligase (Q3JPQ8; by sequence model)
- Burkholderia pseudomallei (strain 668): serS, Serine--tRNA ligase (A3NCC8; by sequence model)
- Burkholderia pseudomallei (strain K96243): serS, Serine--tRNA ligase (Q63RS1; by sequence model)
- Burkholderia thailandensis (strain ATCC 700388 / DSM 13276 / CCUG 48851 / CIP 106301 / E264): serS, Serine--tRNA ligase (Q2SY90; by sequence model)
- Burkholderia vietnamiensis (strain G4 / LMG 22486) (Burkholderia cepacia (strain R1808)): serS, Serine--tRNA ligase (A4JCA3; by sequence model)
- Caenorhabditis elegans: sars-1, Probable serine--tRNA ligase, cytoplasmic (Q18678)
- Caldanaerobacter subterraneus subsp. tengcongensis (strain DSM 15242 / JCM 11007 / NBRC 100824 / MB4) (Thermoanaerobacter tengcongensis): serS, Serine--tRNA ligase (Q8RDJ5; by sequence model)
- Caldicellulosiruptor bescii (strain ATCC BAA-1888 / DSM 6725 / KCTC 15123 / Z-1320) (Anaerocellum thermophilum): serS, Serine--tRNA ligase (B9MQM8; by sequence model)
- Caldicellulosiruptor saccharolyticus (strain ATCC 43494 / DSM 8903 / Tp8T 6331): serS, Serine--tRNA ligase (A4XJH1; by sequence model)
- Campylobacter concisus (strain 13826): serS, Serine--tRNA ligase (A7ZBR7; by sequence model)
- Campylobacter curvus (strain 525.92): serS, Serine--tRNA ligase (A7GWY9; by sequence model)
- Campylobacter fetus subsp. fetus (strain 82-40): serS, Serine--tRNA ligase (A0RQK5; by sequence model)
- Campylobacter hominis (strain ATCC BAA-381 / DSM 21671 / CCUG 45161 / LMG 19568 / NCTC 13146 / CH001A): serS, Serine--tRNA ligase (A7HZX6; by sequence model)
- Campylobacter jejuni (strain RM1221): serS, Serine--tRNA ligase (Q5HW78; by sequence model)
- Campylobacter jejuni subsp. doylei (strain ATCC BAA-1458 / RM4099 / 269.97): serS, Serine--tRNA ligase (A7H4Y8; by sequence model)
- Campylobacter jejuni subsp. jejuni serotype O:2 (strain ATCC 700819 / NCTC 11168): serS, Serine--tRNA ligase (Q9PIB3; by sequence model)
- Campylobacter jejuni subsp. jejuni serotype O:23/36 (strain 81-176): serS, Serine--tRNA ligase (A1VYA9; by sequence model)
- Campylobacter jejuni subsp. jejuni serotype O:6 (strain 81116 / NCTC 11828): serS, Serine--tRNA ligase (A8FKH6; by sequence model)
- Campylobacter lari (strain RM2100 / D67 / ATCC BAA-1060): serS, Serine--tRNA ligase (B9KFN2; by sequence model)
- Carboxydothermus hydrogenoformans (strain ATCC BAA-161 / DSM 6008 / Z-2901): serS, Serine--tRNA ligase (Q3A8Q5; by sequence model)
- Caulobacter sp. (strain K31): serS, Serine--tRNA ligase (B0T1Q3; by sequence model)
- Caulobacter vibrioides (strain ATCC 19089 / CIP 103742 / CB 15) (Caulobacter crescentus): serS, Serine--tRNA ligase (Q9A6T4; by sequence model)
- Caulobacter vibrioides (strain NA1000 / CB15N) (Caulobacter crescentus): serS, Serine--tRNA ligase (B8GX53; by sequence model)
- Cellvibrio japonicus (strain Ueda107) (Pseudomonas fluorescens subsp. cellulosa): serS, Serine--tRNA ligase (B3PL38; by sequence model)
- Cenarchaeum symbiosum (strain A): serS, Serine--tRNA ligase (A0RTS8; by sequence model)
- Chelativorans sp. (strain BNC1): serS, Serine--tRNA ligase (Q11HC8; by sequence model)
- Chlamydia abortus (strain DSM 27085 / S26/3) (Chlamydophila abortus): serS, Serine--tRNA ligase (Q5L4Z0; by sequence model)
- Chlamydia caviae (strain ATCC VR-813 / DSM 19441 / 03DC25 / GPIC) (Chlamydophila caviae): serS, Serine--tRNA ligase (Q821P2; by sequence model)
- Chlamydia felis (strain Fe/C-56) (Chlamydophila felis): serS, Serine--tRNA ligase (Q255Z9; by sequence model)
- Chlamydia muridarum (strain MoPn / Nigg): serS, Serine--tRNA ligase (Q9PLJ7; by sequence model)
- Chlamydia pneumoniae (Chlamydophila pneumoniae): serS, Serine--tRNA ligase (Q9Z736; by sequence model)
- Chlamydia trachomatis serovar A (strain ATCC VR-571B / DSM 19440 / HAR-13): serS, Serine--tRNA ligase (Q3KKW5; by sequence model)
- Chlamydia trachomatis serovar D (strain ATCC VR-885 / DSM 19411 / UW-3/Cx): serS, Serine--tRNA ligase (O84734; by sequence model)
- Chlamydia trachomatis serovar L2 (strain ATCC VR-902B / DSM 19102 / 434/Bu): serS, Serine--tRNA ligase (B0B8V5; by sequence model)
- Chlamydia trachomatis serovar L2b (strain UCH-1/proctitis): serS, Serine--tRNA ligase (B0BAI4; by sequence model)
- Chlorobaculum parvum (strain DSM 263 / NCIMB 8327) (Chlorobium vibrioforme subsp. thiosulfatophilum): serS, Serine--tRNA ligase (B3QM90; by sequence model)
- Chlorobaculum tepidum (strain ATCC 49652 / DSM 12025 / NBRC 103806 / TLS) (Chlorobium tepidum): serS, Serine--tRNA ligase (Q8KES6; by sequence model)
- Chlorobium chlorochromatii (strain CaD3): serS, Serine--tRNA ligase (Q3ASQ9; by sequence model)
- Chlorobium limicola (strain DSM 245 / NBRC 103803 / 6330): serS, Serine--tRNA ligase (B3EF00; by sequence model)
- Chlorobium luteolum (strain DSM 273 / BCRC 81028 / 2530) (Pelodictyon luteolum): serS, Serine--tRNA ligase (Q3B5A4; by sequence model)
- Chlorobium phaeobacteroides (strain BS1): serS, Serine--tRNA ligase (B3ENZ9; by sequence model)
- Chlorobium phaeobacteroides (strain DSM 266 / SMG 266 / 2430): serS, Serine--tRNA ligase (A1BHA5; by sequence model)
- Chlorobium phaeovibrioides (strain DSM 265 / 1930) (Prosthecochloris vibrioformis (strain DSM 265)): serS, Serine--tRNA ligase (A4SFD5; by sequence model)
- Chloroflexus aggregans (strain MD-66 / DSM 9485): serS, Serine--tRNA ligase (B8G8S1; by sequence model)
- Chloroflexus aurantiacus (strain ATCC 29364 / DSM 637 / Y-400-fl): serS, Serine--tRNA ligase (B9LIV1; by sequence model)
- Chloroflexus aurantiacus (strain ATCC 29366 / DSM 635 / J-10-fl): serS, Serine--tRNA ligase (A9WE34; by sequence model)
- Chloroherpeton thalassium (strain ATCC 35110 / GB-78): serS, Serine--tRNA ligase (B3QV79; by sequence model)
- Chromobacterium violaceum (strain ATCC 12472 / DSM 30191 / JCM 1249 / CCUG 213 / NBRC 12614 / NCIMB 9131 / NCTC 9757 / MK): serS, Serine--tRNA ligase (Q7NY99; by sequence model)
- Chromohalobacter israelensis (strain ATCC BAA-138 / DSM 3043 / CIP 106854 / NCIMB 13768 / 1H11) (Chromohalobacter salexigens): serS, Serine--tRNA ligase (Q1QV43; by sequence model)
- Citrifermentans bemidjiense (strain ATCC BAA-1014 / DSM 16622 / JCM 12645 / Bem) (Geobacter bemidjiensis): serS, Serine--tRNA ligase (B5E8F6; by sequence model)
- Citrobacter koseri (strain ATCC BAA-895 / CDC 4225-83 / SGSC4696): serS, Serine--tRNA ligase (A8AII9; by sequence model)
- Clavibacter michiganensis subsp. michiganensis (strain NCPPB 382): serS, Serine--tRNA ligase (A5CNA2; by sequence model)
- Clavibacter sepedonicus (Clavibacter michiganensis subsp. sepedonicus): serS, Serine--tRNA ligase (B0RCF1; by sequence model)
- Clostridium acetobutylicum (strain ATCC 824 / DSM 792 / JCM 1419 / IAM 19013 / LMG 5710 / NBRC 13948 / NRRL B-527 / VKM B-1787 / 2291 / W): serS1, Serine--tRNA ligase 1 (Q97N17; by sequence model); serS2, Serine--tRNA ligase 2 (Q97N21; by sequence model)
- Clostridium botulinum (strain 657 / Type Ba4): serS, Serine--tRNA ligase (C3KXS1; by sequence model)
- Clostridium botulinum (strain ATCC 19397 / Type A): serS, Serine--tRNA ligase (A7FQ53; by sequence model)
- Clostridium botulinum (strain Alaska E43 / Type E3): serS, Serine--tRNA ligase (B2UX54; by sequence model)
- Clostridium botulinum (strain Eklund 17B / Type B): serS, Serine--tRNA ligase (B2THC5; by sequence model)
- Clostridium botulinum (strain Hall / ATCC 3502 / NCTC 13319 / Type A): serS, Serine--tRNA ligase (A5HXR1; by sequence model)
- Clostridium botulinum (strain Kyoto / Type A2): serS, Serine--tRNA ligase (C1FPI7; by sequence model)
- Clostridium botulinum (strain Langeland / NCTC 10281 / Type F): serS, Serine--tRNA ligase (A7G9C5; by sequence model)
- Clostridium botulinum (strain Loch Maree / Type A3): serS, Serine--tRNA ligase (B1L1M0; by sequence model)
- Clostridium botulinum (strain Okra / Type B1): serS, Serine--tRNA ligase (B1IDV4; by sequence model)
- Clostridium kluyveri (strain ATCC 8527 / DSM 555 / NBRC 12016 / NCIMB 10680 / K1): serS, Serine--tRNA ligase (A5N469; by sequence model)
- Clostridium kluyveri (strain NBRC 12016): serS, Serine--tRNA ligase (B9DXT9; by sequence model)
- Clostridium novyi (strain NT): serS, Serine--tRNA ligase (A0Q3T2; by sequence model)
- Clostridium perfringens (strain 13 / Type A): serS, Serine--tRNA ligase (Q8XPE9; by sequence model)
- Clostridium perfringens (strain ATCC 13124 / DSM 756 / JCM 1290 / NCIMB 6125 / NCTC 8237 / Type A): serS, Serine--tRNA ligase (Q0TV53; by sequence model)
- Clostridium perfringens (strain SM101 / Type A): serS, Serine--tRNA ligase (Q0SWW9; by sequence model)
- Clostridium tetani (strain Massachusetts / E88): serS, Serine--tRNA ligase (Q899T6; by sequence model)
- Colwellia psychrerythraea (strain 34H / ATCC BAA-681) (Vibrio psychroerythus): serS, Serine--tRNA ligase (Q480Q2; by sequence model)
- Coprothermobacter proteolyticus (strain ATCC 35245 / DSM 5265 / OCM 4 / BT): serS, Serine--tRNA ligase (B5Y8D8; by sequence model)
- Corynebacterium diphtheriae (strain ATCC 700971 / NCTC 13129 / Biotype gravis): serS, Serine--tRNA ligase (Q6NEN2; by sequence model)
- Corynebacterium efficiens (strain DSM 44549 / YS-314 / AJ 12310 / JCM 11189 / NBRC 100395): serS, Serine--tRNA ligase (Q8FLY5; by sequence model)
- Corynebacterium glutamicum (strain ATCC 13032 / DSM 20300 / JCM 1318 / BCRC 11384 / CCUG 27702 / LMG 3730 / NBRC 12168 / NCIMB 10025 / NRRL B-2784 / 534): serS, Serine--tRNA ligase (Q8NLP6; by sequence model)
- Corynebacterium kroppenstedtii (strain DSM 44385 / JCM 11950 / CIP 105744 / CCUG 35717): serS, Serine--tRNA ligase (C4LGQ1; by sequence model)
- Coxiella burnetii (strain CbuG_Q212) (Coxiella burnetii (strain Q212)): serS, Serine--tRNA ligase (B6IZT4; by sequence model)
- Coxiella burnetii (strain CbuK_Q154) (Coxiella burnetii (strain Q154)): serS, Serine--tRNA ligase (B6J7K7; by sequence model)
- Coxiella burnetii (strain Dugway 5J108-111): serS, Serine--tRNA ligase (A9KFP4; by sequence model)
- Coxiella burnetii (strain RSA 331 / Henzerling II): serS, Serine--tRNA ligase (A9NDR1; by sequence model)
- Coxiella burnetii (strain RSA 493 / Nine Mile phase I): serS, Serine--tRNA ligase (P39919; by sequence model)
- Cricetulus griseus (Chinese hamster) (Cricetulus barabensis griseus): SARS1, Serine--tRNA ligase, cytoplasmic (P26636; by similarity)
- Cronobacter sakazakii (strain ATCC BAA-894) (Enterobacter sakazakii): serS, Serine--tRNA ligase (A7MER7; by sequence model)
- Cupriavidus metallidurans (strain ATCC 43123 / DSM 2839 / NBRC 102507 / CH34) (Ralstonia metallidurans): serS, Serine--tRNA ligase (Q1LQJ5; by sequence model)
- Cupriavidus necator (strain ATCC 17699 / DSM 428 / KCTC 22496 / NCIMB 10442 / H16 / Stanier 337) (Ralstonia eutropha): serS, Serine--tRNA ligase (Q0KDK9; by sequence model)
- Cupriavidus taiwanensis (strain DSM 17343 / BCRC 17206 / CCUG 44338 / CIP 107171 / LMG 19424 / R1) (Ralstonia taiwanensis (strain LMG 19424)): serS, Serine--tRNA ligase (B3R376; by sequence model)
- Cutibacterium acnes (strain DSM 16379 / KPA171202) (Propionibacterium acnes): serS, Serine--tRNA ligase (Q6A5P0; by sequence model)
- Cyanothece sp. (strain PCC 7425 / ATCC 29141): serS, Serine--tRNA ligase (B8HL86; by sequence model)
- Dechloromonas aromatica (strain RCB): serS, Serine--tRNA ligase (Q47GH9; by sequence model)
- Dehalococcoides mccartyi (strain ATCC BAA-2100 / JCM 16839 / KCTC 5957 / BAV1): serS, Serine--tRNA ligase (A5FRN4; by sequence model)
- Dehalococcoides mccartyi (strain ATCC BAA-2266 / KCTC 15142 / 195) (Dehalococcoides ethenogenes (strain 195)): serS, Serine--tRNA ligase (Q3Z8Y0; by sequence model)
- Dehalococcoides mccartyi (strain CBDB1): serS, Serine--tRNA ligase (Q3ZWY0; by sequence model)
- Deinococcus geothermalis (strain DSM 11300 / CIP 105573 / AG-3a): serS, Serine--tRNA ligase (Q1IZU9; by sequence model)
- Deinococcus radiodurans (strain ATCC 13939 / DSM 20539 / JCM 16871 / CCUG 27074 / LMG 4051 / NBRC 15346 / NCIMB 9279 / VKM B-1422 / R1): serS, Serine--tRNA ligase (Q9RUV5; by sequence model)
- Delftia acidovorans (strain DSM 14801 / SPH-1): serS, Serine--tRNA ligase (A9BYK5; by sequence model)
- Desulfatibacillum aliphaticivorans: serS, Serine--tRNA ligase (B8FNA6; by sequence model)
- Desulfitobacterium hafniense (strain DSM 10664 / DCB-2): serS, Serine--tRNA ligase (B8FXX3; by sequence model)
- Desulfitobacterium hafniense (strain Y51): serS, Serine--tRNA ligase (Q252J5; by sequence model)
- Desulforamulus reducens (strain ATCC BAA-1160 / DSM 100696 / MI-1) (Desulfotomaculum reducens): serS, Serine--tRNA ligase (A4J0G4; by sequence model)
- Desulforapulum autotrophicum (strain ATCC 43914 / DSM 3382 / VKM B-1955 / HRM2) (Desulfobacterium autotrophicum): serS, Serine--tRNA ligase (C0QLD3; by sequence model)
- Desulforudis audaxviator (strain MP104C): serS, Serine--tRNA ligase (B1I161; by sequence model)
- Desulfosudis oleivorans (strain DSM 6200 / JCM 39069 / Hxd3) (Desulfococcus oleovorans): serS, Serine--tRNA ligase (A8ZXS1; by sequence model)
- Desulfotalea psychrophila (strain LSv54 / DSM 12343): serS, Serine--tRNA ligase (Q6AMD2; by sequence model)
- Desulfovibrio desulfuricans (strain ATCC 27774 / DSM 6949 / MB): serS, Serine--tRNA ligase (B8J4S2; by sequence model)
- Desulfurococcus amylolyticus (strain DSM 18924 / JCM 16383 / VKM B-2413 / 1221n) (Desulfurococcus kamchatkensis): serS, Serine--tRNA ligase (B8D3V1; by sequence model)
- Dichelobacter nodosus (strain VCS1703A): serS, Serine--tRNA ligase (A5EXS3; by sequence model)
- Dictyoglomus thermophilum (strain ATCC 35947 / DSM 3960 / H-6-12): serS, Serine--tRNA ligase (B5YEY8; by sequence model)
- Dictyoglomus turgidum (strain DSM 6724 / Z-1310): serS, Serine--tRNA ligase (B8E0R9; by sequence model)
- Dictyostelium discoideum (Social amoeba): serS, Serine--tRNA ligase, cytoplasmic (Q7KWQ2)
- Ectopseudomonas mendocina (strain ymp) (Pseudomonas mendocina): serS, Serine--tRNA ligase (A4XUX4; by sequence model)
- Edwardsiella ictaluri (strain 93-146): serS, Serine--tRNA ligase (C5BE90; by sequence model)
- Ehrlichia canis (strain Jake): serS, Serine--tRNA ligase (Q3YS14; by sequence model)
- Ehrlichia ruminantium (strain Gardel): serS, Serine--tRNA ligase (Q5FGY8; by sequence model)
- Ehrlichia ruminantium (strain Welgevonden): serS, Serine--tRNA ligase (Q5HB76; by sequence model)
- Elusimicrobium minutum (strain Pei191): serS, Serine--tRNA ligase (B2KEV5; by sequence model)
- Encephalitozoon cuniculi (strain GB-M1) (Microsporidian parasite): ECU04_0750, Serine--tRNA ligase (Q8SS48)
- Endomicrobium trichonymphae: serS, Serine--tRNA ligase (B1GZ25; by sequence model)
- Enterobacter sp. (strain 638): serS, Serine--tRNA ligase (A4W8R7; by sequence model)
- Enterococcus faecalis (strain ATCC 700802 / V583): serS2, Serine--tRNA ligase 2 (Q82YY9; by sequence model); serS1, Serine--tRNA ligase 1 (Q839Q8; by sequence model)
- Erwinia tasmaniensis (strain DSM 17950 / CFBP 7177 / CIP 109463 / NCPPB 4357 / Et1/99): serS, Serine--tRNA ligase (B2VC55; by sequence model)
- Erythrobacter litoralis (strain HTCC2594): serS, Serine--tRNA ligase (Q2NDM7; by sequence model)
- Escherichia coli (strain 55989 / EAEC): serS, Serine--tRNA ligase (B7LD85; by sequence model)
- Escherichia coli (strain ATCC 8739 / DSM 1576 / NBRC 3972 / NCIMB 8545 / WDCM 00012 / Crooks): serS, Serine--tRNA ligase (B1IWN0; by sequence model)
- Escherichia coli (strain K12 / DH10B): serS, Serine--tRNA ligase (B1X833; by sequence model)
- Escherichia coli (strain K12 / MC4100 / BW2952): serS, Serine--tRNA ligase (C4ZQ19; by sequence model)
- Escherichia coli (strain SE11): serS, Serine--tRNA ligase (B6I8W4; by sequence model)
- Escherichia coli (strain SMS-3-5 / SECEC): serS, Serine--tRNA ligase (B1LJX0; by sequence model)
- Escherichia coli (strain UTI89 / UPEC): serS, Serine--tRNA ligase (Q1RE21; by sequence model)
- Escherichia coli O127:H6 (strain E2348/69 / EPEC): serS, Serine--tRNA ligase (B7UMY4; by sequence model)
- Escherichia coli O139:H28 (strain E24377A / ETEC): serS, Serine--tRNA ligase (A7ZJW2; by sequence model)
- Escherichia coli O157:H7: serS, Serine--tRNA ligase (P0A8L3; by sequence model)
- Escherichia coli O157:H7 (strain EC4115 / EHEC): serS, Serine--tRNA ligase (B5YT28; by sequence model)
- Escherichia coli O17:K52:H18 (strain UMN026 / ExPEC): serS, Serine--tRNA ligase (B7NAP4; by sequence model)
- Escherichia coli O1:K1 / APEC: serS, Serine--tRNA ligase (A1A9D6; by sequence model)
- Escherichia coli O45:K1 (strain S88 / ExPEC): serS, Serine--tRNA ligase (B7MHK5; by sequence model)
- Escherichia coli O6:H1 (strain CFT073 / ATCC 700928 / UPEC): serS, Serine--tRNA ligase (P0A8L2; by sequence model)
- Escherichia coli O6:K15:H31 (strain 536 / UPEC): serS, Serine--tRNA ligase (Q0TJF7; by sequence model)
